EC 3.4.25.1: proteasome endopeptidase complex

Other names: ingensin; Lens neutral proteinase; macropain; multicatalytic endopeptidase complex; multicatalytic proteinase (complex); prosome; proteasome
Class: Hydrolases (EC 3.-.-.-) > Acting on peptide bonds (peptidases) (EC 3.4.-.-) > Threonine endopeptidases (EC 3.4.25.-)
Reaction catalysed:
- Cleavage of peptide bonds with very broad specificity
Comments:
- A 20-S protein composed of 28 subunits arranged in four rings of seven.
- The outer rings are composed of alpha subunits, but the beta subunits forming the inner rings are responsible for peptidase activity.
- In eukaryotic organisms there are up to seven different types of beta subunits, three of which may carry the N-terminal threonine residues that are the nucleophiles in catalysis, and show different specificities.
- The molecule is barrel-shaped, and the active sites are on the inner surfaces.
- Terminal apertures restrict access of substrates to the active sites.
- Inhibited by mercurial reagents and some inhibitors of serine endopeptidases.
- Belongs to peptidase family T1.
- Formerly EC 3.4.22.21, EC 3.4.24.5 and EC 3.4.99.46.
Pathways recorded on its proteins:
- Protein degradation; proteasomal Pup-dependent pathway (63)

Swiss-Prot proteins (241 in 165 organisms):
- Acidimicrobium ferrooxidans (strain DSM 10331 / JCM 15462 / NBRC 103882 / ICP): prcB (C7LYP7)
- Acidothermus cellulolyticus (strain ATCC 43068 / DSM 8971 / 11B): prcB (A0LU50)
- Aciduliprofundum boonei (strain DSM 19572 / T469): psmB (B5IEE5)
- Actinosynnema mirum (strain ATCC 29888 / DSM 43827 / JCM 3225 / NBRC 14064 / NCIMB 13271 / NRRL B-12336 / IMRU 3971 / 101): prcB (C6WID8)
- Aeropyrum pernix (strain ATCC 700893 / DSM 11879 / JCM 9820 / NBRC 100138 / K1): psmB1 (Q9YES4), psmB2 (Q9YER0)
- Arabidopsis thaliana (Mouse-ear cress): PBE1 (O23717), PBE2 (Q9LIP2), PBA1 (Q8LD27), PBB1 (O23710), PBB2 (Q7DLS1)
- Archaeoglobus fulgidus (strain ATCC 49558 / DSM 4304 / JCM 9628 / NBRC 100126 / VC-16): psmB (Q9P996)
- Archaeoglobus profundus (strain DSM 5631 / JCM 9629 / NBRC 100127 / Av18): psmB (D2RGT4)
- Arthrobacter sp. (strain FB24): prcB (A0JWY6)
- Aspergillus nidulans (strain FGSC A4 / ATCC 38163 / CBS 112.46 / NRRL 194 / M139) (Emericella nidulans): inpE (Q5B7I7)
- Beutenbergia cavernae (strain ATCC BAA-8 / DSM 12333 / CCUG 43141 / JCM 11478 / NBRC 16432 / NCIMB 13614 / HKI 0122): prcB (C5BVA2)
- Bos taurus (Bovine): PSMB10 (Q3T0T1), PSMB5 (Q32KL2), PSMB6 (Q3MHN0), PSMB7 (Q2TBP0), PSMB8 (Q3T112), PSMB9 (Q3SZC2)
- Caenorhabditis elegans: pbs-5 (Q9XUV0)
- Caldivirga maquilingensis (strain ATCC 700844 / DSM 13496 / JCM 10307 / IC-167): psmB1 (A8MBW0), psmB2 (A8M8R5)
- Canis lupus familiaris (Dog) (Canis familiaris): PSMB8 (Q5W416)
- Catenulispora acidiphila (strain DSM 44928 / JCM 14897 / NBRC 102108 / NRRL B-24433 / ID139908): prcB (C7PVV2)
- Cenarchaeum symbiosum (strain A): psmB1 (A0RU86), psmB2 (A0RXV1)
- Desulfurococcus amylolyticus (strain DSM 18924 / JCM 16383 / VKM B-2413 / 1221n) (Desulfurococcus kamchatkensis): psmB1 (B8D673), psmB2 (B8D683)
- Dictyostelium discoideum (Social amoeba): psmB5 (Q54BC8), psmB6 (Q55GJ6), psmB7 (Q54QR2)
- Encephalitozoon cuniculi (strain GB-M1) (Microsporidian parasite): PRE3 (Q8SR11), PUP1 (Q8SQN7)
- Ferroglobus placidus (strain DSM 10642 / AEDII12DO): psmB (D3RX66)
- Frankia alni (strain DSM 45986 / CECT 9034 / ACN14a): prcB (Q0RLT7)
- Frankia casuarinae (strain DSM 45818 / CECT 9043 / HFP020203 / CcI3): prcB (Q2J9Q3)
- Gallus gallus (Chicken): PSMB5 (P34065)
- Geodermatophilus obscurus (strain ATCC 25078 / DSM 43160 / JCM 3152 / CCUG 61914 / KCC A-0152 / KCTC 9177 / NBRC 13315 / NRRL B-3577 / G-20): prcB (D2S6E2)
- Gordonia bronchialis (strain ATCC 25592 / DSM 43247 / BCRC 13721 / JCM 3198 / KCTC 3076 / NBRC 16047 / NCTC 10667) (Rhodococcus bronchialis): prcB (D0LDT1)
- Haloarcula marismortui (strain ATCC 43049 / DSM 3752 / JCM 8966 / VKM B-1809) (Halobacterium marismortui): psmB1 (Q5V4S6), psmB2 (Q5V1D5)
- Halobacterium salinarum (strain ATCC 29341 / DSM 671 / R1): psmB (B0R4C8)
- Halobacterium salinarum (strain ATCC 700922 / JCM 11081 / NRC-1) (Halobacterium halobium): psmB (Q9HR36)
- Haloferax volcanii (strain ATCC 29605 / DSM 3757 / JCM 8879 / NBRC 14742 / NCIMB 2012 / VKM B-1768 / DS2) (Halobacterium volcanii): psmB (D4GYZ1)
- Halomicrobium mukohataei (strain ATCC 700874 / DSM 12286 / JCM 9738 / NCIMB 13541) (Haloarcula mukohataei): psmB (C7NVQ4)
- Haloquadratum walsbyi (strain DSM 16790 / HBSQ001): psmB (Q18GX3)
- Halorhabdus utahensis (strain DSM 12940 / JCM 11049 / AX-2): psmB (C7NQ99)
- Halorubrum lacusprofundi (strain ATCC 49239 / DSM 5036 / JCM 8891 / ACAM 34): psmB (B9LTS6)
- Haloterrigena turkmenica (strain ATCC 51198 / DSM 5511 / JCM 9101 / NCIMB 13204 / VKM B-1734 / 4k) (Halococcus turkmenicus): psmB1 (D2RQX3), psmB2 (D2RUI0)
- Homo sapiens (Human): PSMB10 (P40306), PSMB11 (A5LHX3), PSMB5 (P28074), PSMB6 (P28072), PSMB7 (Q99436), PSMB8 (P28062), PSMB9 (P28065)
- Hyperthermus butylicus (strain DSM 5456 / JCM 9403 / PLM1-5): psmB1 (A2BN24), psmB2 (A2BN27)
- Ignicoccus hospitalis (strain KIN4/I / DSM 18386 / JCM 14125): psmB1 (A8AA46), psmB2 (A8AB58)
- Jonesia denitrificans (strain ATCC 14870 / DSM 20603 / BCRC 15368 / CIP 55.134 / JCM 11481 / NBRC 15587 / NCTC 10816 / Prevot 55134) (Listeria denitrificans): prcB (C7R403)
- Kineococcus radiotolerans (strain ATCC BAA-149 / DSM 14245 / SRS30216): prcB (A6W970)
- Korarchaeum cryptofilum (strain OPF8): psmB1 (B1L6S7), psmB2 (B1L6X8)
- Kribbella flavida (strain DSM 17836 / JCM 10339 / NBRC 14399): prcB (D2Q4H4)
- Metallosphaera sedula (strain ATCC 51363 / DSM 5348 / JCM 9185 / NBRC 15509 / TH2): psmB1 (A4YIE0), psmB2 (A4YJ04)
- Methanobrevibacter ruminantium (strain ATCC 35063 / DSM 1093 / JCM 13430 / OCM 146 / M1) (Methanobacterium ruminantium): psmB (D3E0A3)
- Methanobrevibacter smithii (strain ATCC 35061 / DSM 861 / OCM 144 / PS): psmB (A5UM14)
- Methanocaldococcus fervens (strain DSM 4213 / JCM 15782 / AG86) (Methanococcus fervens): psmB (C7P6N4)
- Methanocaldococcus jannaschii (strain ATCC 43067 / DSM 2661 / JAL-1 / JCM 10045 / NBRC 100440) (Methanococcus jannaschii): psmB (Q58634)
- Methanocaldococcus sp. (strain FS406-22): psmB (D3S8M7)
- Methanocaldococcus vulcanius (strain ATCC 700851 / DSM 12094 / M7) (Methanococcus vulcanius): psmB (C9REN7)
- Methanocella arvoryzae (strain DSM 22066 / NBRC 105507 / MRE50): psmB (Q0W2D6)
- Methanocella paludicola (strain DSM 17711 / JCM 13418 / NBRC 101707 / SANAE): psmB (D1Z199)
- Methanococcoides burtonii (strain DSM 6242 / NBRC 107633 / OCM 468 / ACE-M): psmB (Q12YV7)
- Methanococcus aeolicus (strain ATCC BAA-1280 / DSM 17508 / OCM 812 / Nankai-3): psmB (A6UT20)
- Methanococcus maripaludis (strain C5 / ATCC BAA-1333): psmB (A4FYA5)
- Methanococcus maripaludis (strain C6 / ATCC BAA-1332): psmB (A9A788)
- Methanococcus maripaludis (strain C7 / ATCC BAA-1331): psmB (A6VK02)
- Methanococcus maripaludis (strain DSM 14266 / JCM 13030 / NBRC 101832 / S2 / LL): psmB (Q6LZD4)
- Methanococcus vannielii (strain ATCC 35089 / DSM 1224 / JCM 13029 / OCM 148 / SB): psmB (A6USJ3)
- Methanocorpusculum labreanum (strain ATCC 43576 / DSM 4855 / Z): psmB (A2SS78)
- Methanoculleus marisnigri (strain ATCC 35101 / DSM 1498 / JR1): psmB (A3CUS9)
- Methanohalophilus mahii (strain ATCC 35705 / DSM 5219 / SLP): psmB (D5EAS6)
- Methanopyrus kandleri (strain AV19 / DSM 6324 / JCM 9639 / NBRC 100938): psmB (Q8TW10)
- Methanoregula boonei (strain DSM 21154 / JCM 14090 / 6A8): psmB (A7I841)
- Methanosarcina acetivorans (strain ATCC 35395 / DSM 2834 / JCM 12185 / C2A): psmB (Q8TJB5)
- Methanosarcina barkeri (strain Fusaro / DSM 804): psmB (Q46G14)
- Methanosarcina mazei (strain ATCC BAA-159 / DSM 3647 / Goe1 / Go1 / JCM 11833 / OCM 88) (Methanosarcina frisia): psmB (Q8PZ04)
- Methanosarcina thermophila: psmB (Q9P992)
- Methanosphaera stadtmanae (strain ATCC 43021 / DSM 3091 / JCM 11832 / MCB-3): psmB (Q2NI68)
- Methanosphaerula palustris (strain ATCC BAA-1556 / DSM 19958 / E1-9c): psmB (B8GG66)
- Methanospirillum hungatei JF-1 (strain ATCC 27890 / DSM 864 / NBRC 100397 / JF-1): psmB (Q2FQL8)
- Methanothermobacter thermautotrophicus (strain ATCC 29096 / DSM 1053 / JCM 10044 / NBRC 100330 / Delta H) (Methanobacterium thermoautotrophicum): psmB (O27270)
- Methanothrix thermoacetophila (strain DSM 6194 / JCM 14653 / NBRC 101360 / PT) (Methanosaeta thermophila): psmB (A0B5B1)
- Mus musculus (Mouse): Psmb10 (O35955), Psmb11 (Q8BG41), Psmb5 (O55234), Psmb6 (Q60692), Psmb7 (P70195), Psmb8 (P28063), Psmb9 (P28076)
- Mus musculus bactrianus (Southwestern Asian house mouse): Psmb9 (O35522)
- Mus platythrix (Flat-haired mouse) (Pyromys platythrix): Psmb9 (O35523)
- Mus spicilegus (Mound-building mouse): Psmb9 (O35524)
- Mus terricolor (Earth-colored mouse) (Mus dunni): Psmb9 (O35521)
- Mycobacterium avium (strain 104): prcB (A0QFB5)
- Mycobacterium bovis (strain ATCC BAA-935 / AF2122/97): prcB (Q7TZ13)
- Mycobacterium bovis (strain BCG / Pasteur 1173P2): prcB (A1KKF3)
- Mycobacterium bovis (strain BCG / Tokyo 172 / ATCC 35737 / TMC 1019): prcB (C1AQ26)
- Mycobacterium leprae (strain Br4923): prcB (B8ZRF3)
- Mycobacterium leprae (strain TN): prcB (Q49780)
- Mycobacterium marinum (strain ATCC BAA-535 / M): prcB (B2HFV6)
- Mycobacterium sp. (strain JLS): prcB (A3Q193)
- Mycobacterium sp. (strain KMS): prcB (A1UHS7)
- Mycobacterium sp. (strain MCS): prcB (Q1B797)
- Mycobacterium tuberculosis (strain ATCC 25177 / H37Ra): prcB (A5U4D6)
- Mycobacterium tuberculosis (strain ATCC 25618 / H37Rv): prcB (P9WHT9)
- Mycobacterium tuberculosis (strain CDC 1551 / Oshkosh): prcB (P9WHT8)
- Mycobacterium tuberculosis (strain F11): prcB (A5WP84)
- Mycobacterium tuberculosis (strain KZN 1435 / MDR): prcB (C6DPV1)
- Mycobacterium ulcerans (strain Agy99): prcB (A0PQT3)
- Mycobacteroides abscessus (strain ATCC 19977 / DSM 44196 / CCUG 20993 / CIP 104536 / JCM 13569 / NCTC 13031 / TMC 1543 / L948) (Mycobacterium abscessus): prcB (B1MAI2)
- Mycolicibacterium gilvum (strain PYR-GCK) (Mycobacterium gilvum (strain PYR-GCK)): prcB (A4TB64)
- Mycolicibacterium paratuberculosis (strain ATCC BAA-968 / K-10) (Mycobacterium paratuberculosis): prcB (Q73YW8)
- Mycolicibacterium smegmatis (strain ATCC 700084 / mc(2)155) (Mycobacterium smegmatis): prcB (A0QZ47)
- Mycolicibacterium vanbaalenii (strain DSM 7251 / JCM 13017 / BCRC 16820 / KCTC 9966 / NRRL B-24157 / PYR-1) (Mycobacterium vanbaalenii): prcB (A1TAP4)
- Nakamurella multipartita (strain ATCC 700099 / DSM 44233 / CIP 104796 / JCM 9543 / NBRC 105858 / Y-104) (Microsphaera multipartita): prcB (C8XAQ4)
- Nanoarchaeum equitans (strain Kin4-M): psmB (Q74MP5)
- Natrialba magadii (strain ATCC 43099 / DSM 3394 / CCM 3739 / CIP 104546 / IAM 13178 / JCM 8861 / NBRC 102185 / NCIMB 2190 / MS3) (Natronobacterium magadii): psmB (D3SSQ6)
- Natronomonas pharaonis (strain ATCC 35678 / DSM 2160 / CIP 103997 / JCM 8858 / NBRC 14720 / NCIMB 2260 / Gabara) (Halobacterium pharaonis): psmB (Q3IPX1)
- Nicotiana tabacum (Common tobacco): P93395
- Nitrosopumilus maritimus (strain SCM1): psmB1 (A9A4A1), psmB2 (A9A2U7)
- Nocardia farcinica (strain IFM 10152): prcB (Q5YUX2)
- Nocardioides sp. (strain ATCC BAA-499 / JS614): prcB (A1SK13)
- Oncorhynchus mykiss (Rainbow trout) (Salmo gairdneri): psmb9 (Q9PT26)
- Oryzias latipes (Japanese rice fish) (Japanese killifish): psmb9 (Q8UW64)
- Paenarthrobacter aurescens (strain TC1): prcB (A1R6Q7)
- Parafrankia sp. (strain EAN1pec): prcB (A8LH54)
- Picrophilus torridus (strain ATCC 700027 / DSM 9790 / JCM 10055 / NBRC 100828 / KAW 2/3): psmB (Q6L181)
- Pongo abelii (Sumatran orangutan) (Pongo pygmaeus abelii): PSMB5 (Q5R8S2)
- Pseudarthrobacter chlorophenolicus (strain ATCC 700700 / DSM 12829 / CIP 107037 / JCM 12360 / KCTC 9906 / NCIMB 13794 / A6) (Arthrobacter chlorophenolicus): prcB (B8H8L6)
- Pyrobaculum aerophilum (strain ATCC 51768 / DSM 7523 / JCM 9630 / CIP 104966 / NBRC 100827 / IM2): psmB1 (Q8ZYF2), psmB2 (Q8ZST5)
- Pyrobaculum arsenaticum (strain DSM 13514 / JCM 11321 / PZ6): psmB1 (A4WH05), psmB2 (A4WMZ0)
- Pyrobaculum calidifontis (strain DSM 21063 / JCM 11548 / VA1): psmB1 (A3MS44), psmB2 (A3MXQ6)
- Pyrobaculum islandicum (strain DSM 4184 / JCM 9189 / GEO3): psmB1 (A1RSJ8), psmB2 (A1RTI7)
- Pyrobaculum neutrophilum (strain DSM 2338 / JCM 9278 / NBRC 100436 / V24Sta) (Thermoproteus neutrophilus): psmB1 (B1YA36), psmB2 (B1YDJ0)
- Pyrococcus abyssi (strain GE5 / Orsay): psmB1 (Q9V247), psmB2 (Q9V0N9)
- Pyrococcus furiosus (strain ATCC 43587 / DSM 3638 / JCM 8422 / Vc1): psmB1 (Q8U4C9), psmB2 (Q8U125)
- Pyrococcus horikoshii (strain ATCC 700860 / DSM 12428 / JCM 9974 / NBRC 100139 / OT-3): psmB1 (O57983), psmB2 (O50110)
- Rattus norvegicus (Rat): Psmb10 (Q4KM35), Psmb5 (P28075), Psmb6 (P28073), Psmb7 (Q9JHW0), Psmb8 (P28064), Psmb9 (P28077)
- Renibacterium salmoninarum (strain ATCC 33209 / DSM 20767 / JCM 11484 / NBRC 15589 / NCIMB 2235): prcB (A9WSI1)
- Rhodococcus erythropolis (Arthrobacter picolinophilus): prcB1 (Q53079), prcB2 (Q53083)
- Rhodococcus erythropolis (strain PR4 / NBRC 100887): prcB (C0ZZU7)
- Rhodococcus jostii (strain RHA1): prcB (Q0SIF9)
- Rhodococcus opacus (strain B4): prcB (C1ASP7)
- Saccharolobus islandicus (strain L.D.8.5 / Lassen #2) (Sulfolobus islandicus): psmB1 (D2PK63), psmB2 (D2PDG6)
- Saccharolobus islandicus (strain L.S.2.15 / Lassen #1) (Sulfolobus islandicus): psmB1 (C3MQ16), psmB2 (C3MRE5)
- Saccharolobus islandicus (strain M.14.25 / Kamchatka #1) (Sulfolobus islandicus): psmB1 (C3MVD5), psmB2 (C3MY41)
- Saccharolobus islandicus (strain M.16.27) (Sulfolobus islandicus): psmB1 (C3N5N4), psmB2 (C3MZI0)
- Saccharolobus islandicus (strain M.16.4 / Kamchatka #3) (Sulfolobus islandicus): psmB1 (C4KHB0), psmB2 (C4KIR0)
- Saccharolobus islandicus (strain Y.G.57.14 / Yellowstone #1) (Sulfolobus islandicus): psmB1 (C3NE98), psmB2 (C3N7K2)
- Saccharolobus islandicus (strain Y.N.15.51 / Yellowstone #2) (Sulfolobus islandicus): psmB1 (C3NFX2), psmB2 (C3NHF1)
- Saccharolobus solfataricus (strain 98/2) (Sulfolobus solfataricus): psmB1 (D0KRX1), psmB2 (D0KTH0)
- Saccharolobus solfataricus (strain ATCC 35092 / DSM 1617 / JCM 11322 / P2) (Sulfolobus solfataricus): psmB1 (Q980L4), psmB2 (Q9UXF3)
- Saccharomonospora viridis (strain ATCC 15386 / DSM 43017 / JCM 3036 / CCUG 5913 / NBRC 12207 / NCIMB 9602 / P101) (Thermoactinomyces viridis): prcB (C7MWV7)
- Saccharomyces cerevisiae (strain ATCC 204508 / S288c) (Baker's yeast): PRE3 (P38624), PUP1 (P25043), PRE2 (P30656)
- Saccharopolyspora erythraea (strain ATCC 11635 / DSM 40517 / JCM 4748 / NBRC 13426 / NCIMB 8594 / NRRL 2338): prcB (A4FBY1)
- Salinispora arenicola (strain CNS-205): prcB (A8M2A3)
- Salinispora tropica (strain ATCC BAA-916 / DSM 44818 / JCM 13857 / NBRC 105044 / CNB-440): prcB1 (A4X3P0), prcB2 (A4X744)
- Salmo salar (Atlantic salmon): psmb6l-a (A7KE01), psmb6l-b (A7KII6), psmb9-a (Q9DD33)
- Sanguibacter keddieii (strain ATCC 51767 / DSM 10542 / NCFB 3025 / ST-74): prcB (D1BHT9)
- Schizosaccharomyces pombe (strain 972 / ATCC 24843) (Fission yeast): pre3 (O43063), pup1 (Q09841), pts1 (P30655)
- Spinacia oleracea (Spinach): O24361
- Stackebrandtia nassauensis (strain DSM 44728 / CIP 108903 / NRRL B-16338 / NBRC 102104 / LLR-40K-21): prcB (D3Q557)
- Staphylothermus marinus (strain ATCC 43588 / DSM 3639 / JCM 9404 / F1): psmB1 (A3DN21), psmB2 (A3DN27)
- Streptomyces avermitilis (strain ATCC 31267 / DSM 46492 / JCM 5070 / NBRC 14893 / NCIMB 12804 / NRRL 8165 / MA-4680): prcB1 (Q82JE3), prcB2 (Q828I8)
- Streptomyces coelicolor (strain ATCC BAA-471 / A3(2) / M145): prcB (Q7AKQ5)
- Streptomyces griseus subsp. griseus (strain JCM 4626 / CBS 651.72 / NBRC 13350 / KCC S-0626 / ISP 5235): prcB (B1W306)
- Streptomyces scabiei (strain 87.22): prcB (C9Z4D0)
- Streptosporangium roseum (strain ATCC 12428 / DSM 43021 / JCM 3005 / KCTC 9067 / NCIMB 10171 / NRRL 2505 / NI 9100): prcB (D2ATV1)
- Sulfolobus acidocaldarius (strain ATCC 33909 / DSM 639 / JCM 8929 / NBRC 15157 / NCIMB 11770): psmB1 (Q4JAY3), psmB2 (Q4JAA8)
- Sulfurisphaera tokodaii (strain DSM 16993 / JCM 10545 / NBRC 100140 / 7) (Sulfolobus tokodaii): psmB1 (Q975U8), psmB2 (Q975D1)
- Sus scrofa (Pig): PSMB7 (A1XQU1), PSMB8 (Q29576)
- Thermobifida fusca (strain YX): prcB (Q47NZ4)
- Thermococcus gammatolerans (strain DSM 15229 / JCM 11827 / EJ3): psmB1 (C5A7L1), psmB2 (C5A2D5)
- Thermococcus kodakarensis (strain ATCC BAA-918 / JCM 12380 / KOD1) (Pyrococcus kodakaraensis (strain KOD1)): psmB1 (Q5JDJ9), psmB2 (Q5JHL8)
- Thermococcus onnurineus (strain NA1): psmB1 (B6YSW2), psmB2 (B6YXV3)
- Thermococcus sibiricus (strain DSM 12597 / MM 739): psmB1 (C6A2V9), psmB2 (C6A3R1)
- Thermofilum pendens (strain DSM 2475 / Hrk 5): psmB1 (A1RWY6), psmB2 (A1RX71)
- Thermomonospora curvata (strain ATCC 19995 / DSM 43183 / JCM 3096 / KCTC 9072 / NBRC 15933 / NCIMB 10081 / Henssen B9): prcB1 (D1A2S9), prcB2 (D1A3V2)
- Thermoplasma acidophilum (strain ATCC 25905 / DSM 1728 / JCM 9062 / NBRC 15155 / AMRC-C165): psmB (P28061)
- Thermoplasma volcanium (strain ATCC 51530 / DSM 4299 / JCM 9571 / NBRC 15438 / GSS1): psmB (Q97AZ7)
- Xylanimonas cellulosilytica (strain DSM 15894 / JCM 12276 / CECT 5975 / KCTC 9989 / LMG 20990 / NBRC 107835 / XIL07): prcB (D1BS26)
